Organism: Homo sapiens

Regulation collected from pathway and interaction resources:
RET (Proto-oncogene tyrosine-protein kinase receptor Ret) acts on [this gene product] [HINT, HPMR, HPRD, PhosphoPoint, Wang; PMID 31535977, 11106404, 14514671, 8674117]
CREB1 (Cyclic AMP-responsive element-binding protein 1) activates [this gene product] [CA1, Cui2007, Wang; PMID 1655749]
PRKACA (cAMP-dependent protein kinase catalytic subunit alpha) activates [this gene product] [CA1, Cui2007, Wang; PMID 1655749]
Signalling regulators without a cited paper, each activates [this gene product]: APEX1, IRF6, SRC [Wang]; USP6NL [Cui2007, Wang]
Signalling regulators without a cited paper, each acts on [this gene product]: CSNK2A1, CSNK2A2 [PhosphoPoint]
EGR1 (Early growth response protein 1) induces transcription of [this gene product] [ExTRI, NTNU.Curated, PAZAR, TRRUST, DoRothEA confidence A; PMID 19721135, 21354245, 9729303]
NFKB1 complex induces transcription of [this gene product] [ExTRI, TRRUST; PMID 11072069, 9729303]
NFKB1+NFKB2 complex induces transcription of [this gene product] [ExTRI, TRRUST; PMID 11072069, 9729303]
NFKB1+REL complex induces transcription of [this gene product] [ExTRI, TRRUST; PMID 11072069, 9729303]
NFKB1+RELA complex induces transcription of [this gene product] [ExTRI, TRRUST; PMID 11072069, 9729303]
NFKB1+RELB complex induces transcription of [this gene product] [ExTRI, TRRUST; PMID 11072069, 9729303]
NFKB2 complex induces transcription of [this gene product] [ExTRI, TRRUST; PMID 11072069, 9729303]
NFKB2+REL complex induces transcription of [this gene product] [ExTRI, TRRUST; PMID 11072069, 9729303]
NFKB2+RELA complex induces transcription of [this gene product] [ExTRI, TRRUST; PMID 11072069, 9729303]
NFKB2+RELB complex induces transcription of [this gene product] [ExTRI, TRRUST; PMID 11072069, 9729303]
PAX2 (Paired box protein Pax-2) induces transcription of [this gene product] [ExTRI, GOA, NTNU.Curated; PMID 11731455, 22552444]
REL complex induces transcription of [this gene product] [ExTRI, TRRUST; PMID 11072069, 9729303]
RELA complex induces transcription of [this gene product] [ExTRI, TRRUST; PMID 11072069, 9729303]
RELA+RELB complex induces transcription of [this gene product] [ExTRI, TRRUST; PMID 11072069, 9729303]
RELB complex induces transcription of [this gene product] [ExTRI, TRRUST; PMID 11072069, 9729303]
REL+RELA complex induces transcription of [this gene product] [ExTRI, TRRUST; PMID 11072069, 9729303]
REL+RELB complex induces transcription of [this gene product] [ExTRI, TRRUST; PMID 11072069, 9729303]
NFKB1 (Nuclear factor NF-kappa-B p105 subunit) induces transcription of [this gene product] [RegNetwork, TRED, TRRUST, DoRothEA confidence A; PMID 9729303]
SIX2 (Homeobox protein SIX2) induces transcription of [this gene product] [ExTRI, NTNU.Curated; PMID 15327782]
TP73 (Tumor protein p73) regulates transcription of [this gene product] [HTRIdb; PMID 21245298]
Transcription factors without a cited paper, each regulates transcription of [this gene product]: CEBPA [PAZAR, RegNetwork, TRED, DoRothEA confidence A]
hsa-miR-211-3p targets the mRNA of [this gene product] [miRTarBase; PMID 36569394]
hsa-miR-96 targets the mRNA of [this gene product] [miRTarBase; PMID 26681446]
Binding partners, no direction known: [this gene product] [HINT, HPRD; PMID 25242331, 31535977, 11842239]

Intercellular roles and location: adhesion, cell adhesion, ecm, extracellular, intracellular, ligand, plasma membrane, secreted
SignaLink pathways: Receptor tyrosine kinase

Target: GDNF
Identifier: P39905
Protein name: Glial cell line-derived neurotrophic factor